1-Methylxanthine (cpd15074) in ModelSEED biochemistry

formula C6H6N4O2, charge 0, mass 166.0; SMILES Cn1c(=O)[nH]c2[nH]cnc2c1=O; InChIKey MVOYJPOZRLFTCP-UHFFFAOYSA-N

Synonyms: Purine analog; methylxanthine

KEGG C16358; MetaCyc CPD-9025

Formed in:
- Paraxanthine => 1-Methylxanthine (rxn07733, EC 1.14.14.1)
- NADH + O2 + H+ + Paraxanthine => H2O + NAD + Formaldehyde + 1-Methylxanthine (rxn07749, EC 1.13.12.-)
- NADPH + O2 + H+ + Paraxanthine => H2O + NADP + Formaldehyde + 1-Methylxanthine (rxn07750, EC 1.13.12.-)
- NADH + O2 + H+ + Theophylline => H2O + NAD + Formaldehyde + 1-Methylxanthine (rxn07765, EC 1.13.12.-)
- NADPH + O2 + H+ + Theophylline => H2O + NADP + Formaldehyde + 1-Methylxanthine (rxn07766, EC 1.13.12.-)
- O2 + H+ + Theophylline + NADH-P-OR-NOP <=> H2O + Formaldehyde + 1-Methylxanthine + NAD-P-OR-NOP (rxn22958)
Consumed in:
- H2O + O2 + 1-Methylxanthine => H2O2 + 1-Methyluric acid (rxn07732, EC 1.17.3.2)
- NADH + O2 + H+ + 1-Methylxanthine => H2O + NAD + Formaldehyde + XAN (rxn07759, EC 1.13.12.-)
- NADPH + O2 + H+ + 1-Methylxanthine => H2O + NADP + Formaldehyde + XAN (rxn07760, EC 1.13.12.-)
- O2 + H+ + 1-Methylxanthine + NADH-P-OR-NOP <=> H2O + Formaldehyde + XAN + NAD-P-OR-NOP (rxn22941, EC 1.14.13.178)
- 1-Methylxanthine => 1-Methyluric acid (rxn23397)